EIF3J (eukaryotic translation initiation factor 3 subunit J)
Homo sapiens, PhosphoSitePlus regulatory sites

Protein type: Translation; Translation initiation
UniProt: O75822

Modified sites with a known effect (1):
- S127 phosphorylation: LKKLQEEsDLELAKE | domain eIF3_subunit | function: molecular association, regulation | process: translation, induced | protein binding: eIF3-eta (induced); eIF3-zeta (induced); EIF3C (induced) | PMID 25887626
